acetyl-CoA biosynthesis III (from citrate)

Organism: Homo sapiens
Source: HumanCyc (Pathway Commons 12) PWY-5172

Steps:

(1) citrate + ATP + coenzyme A → oxaloacetate + acetyl-CoA + ADP + phosphate
ATP + coenzyme A + citrate => phosphate + ADP + oxaloacetate + acetyl-CoA
Compartment: cytosol
Enzyme or catalyst: ATP-citrate synthase (ACLY) [cytoplasm] (EC 2.3.3.8)

Participating genes (1): ACLY